MNXR142745: PHB Demand reaction

Reaction: PHB granule (MNXM148425) [side 1] = PHB granule (MNXM148425) [side 2]
Mass and charge balanced. Transport between compartments.
Compounds:
- PHB granule (MNXM148425; biggM:PHB)

The same reaction in each source database:
- BiGG DM_PHB_c (PHB Demand reaction): PHB granule [model boundary] = PHB granule [cytosol]
